formononetin conjugates interconversion

Source: MetaCyc pathway diagram

Identifier: PWY-2904

Processes:
1. ononin + H2O => formononetin + D-glucopyranose
   catalysed by: isoflavone-7-O-glucoside β-glucosidase (inhibited by Hg2+); isoflavone-7-O-glucoside β-glucosidase
2. UDP-α-D-glucose + formononetin => ononin + H+ + UDP
   catalysed by: isoflavone-7-O-glucosyltransferase
3. malonyl-CoA + ononin => formononetin-7-O-glucoside-6''-malonate + coenzyme A
   catalysed by: isoflavone-7-O-glucoside-6''-O-malonyltranferase
4. H2O + formononetin-7-O-glucoside-6''-malonate => ononin + H+ + malonate
   catalysed by: isoflavone-7-O-glucoside-6''-O-malonate malonyltransferase (needs or is activated by malonate, succinate, D-threo-isocitrate, citrate) (inhibited by p-hydroxymercuribenzoate, Hg2+)
